# mecr-1, Protein MECR-1 (Caenorhabditis elegans)

Lipid-related gene in the LIPID MAPS Proteome Database (LMP008150). Gene ID 174963. UniProt O45903.

Synonyms: CELE_W09H1.5
Alternate names: Protein MECR-1
EC Number: 1.3.1.38
Catalytic Activity: Acyl-CoA + NADP(+) = trans-2,3-dehydroacyl-CoA + NADPH.
Function: Oxidoreductase with a preference for short and medium chain substrates, including trans-2-hexenoyl-CoA (C6), trans-2- decenoyl-CoA (C10), and trans-2-hexadecenoyl-CoA (C16). May play a role in mitochondrial fatty acid synthesis (By similarity). {ECO:0000250}.
Similarity: Belongs to the zinc-containing alcohol dehydrogenase family. Quinone oxidoreductase subfamily. {ECO:0000305}.
Subcellular Location: Mitochondrion {ECO:0000250}.
Subunit: Homodimer. {ECO:0000250}.
KEGG pathways: Fatty acid elongation; Fatty acid metabolism
GO function: trans-2-enoyl-CoA reductase (NADPH) activity (IEA); zinc ion binding (IEA)
GO process: fatty acid biosynthetic process (IEA)
GO component: mitochondrion (IEA)
Domains: Alcohol dehydrogenase GroES-like; Alcohol dehydrogenase superfamily, zinc-type; Alcohol dehydrogenase, C-terminal; GroES (chaperonin 10)-like; NAD(P)-binding domain